# TLR9
Organism: Homo sapiens

Complexes listed under this subunit:
- TLR9, TLR8, TLR7 [KEGG-MEDICUS]